Ligand: Hyperforin
Organism: Homo sapiens

Receptors in cell-cell communication lists:
1. NR1I2 (Nuclear receptor subfamily 1 group I member 2): listed by MetaLinksDB; metabolite binding; score 800; score 991; metabolite activation